Reaction: H2O + 4,8-Dimethylnonanoyl-CoA <-> Coenzyme A + 4,8-Dimethylnonanoate (SABIO-RK)

Mus musculus: palmitoyl-CoA hydrolase (EC 3.1.2.2), Acot1 (O55137). Source: The peroxisome proliferator-induced cytosolic type I acyl-CoA thioesterase (CTE-I) is a serine-histidine-aspartic acid alpha /beta hydrolase (PMID 11694534).
  4,8-Dimethylnonanoyl-CoA + H2O => Coenzyme A + 4,8-Dimethylnonanoate; tissue liver; concentration(4,8-Dimethylnonanoyl-CoA) 0.01 M, specific enz. activity 3.667e-07 mol s^-1 g^-1
Mus musculus: palmitoyl-CoA hydrolase (EC 3.1.2.2), Acot5 (Q6Q2Z6). Source: Molecular cloning and characterization of two mouse peroxisome proliferator-activated receptor alpha (PPARalpha)-regulated peroxisomal acyl-CoA thioesterases (PMID 15007068).
  4,8-Dimethylnonanoyl-CoA + H2O => 4,8-Dimethylnonanoate + Coenzyme A; tissue liver; recombinant; pH 7.4; concentration(4,8-Dimethylnonanoyl-CoA) 0 to 2.5e-05 M, Vmax 1.35e-05 mol s^-1 g^-1, Km(4,8-Dimethylnonanoyl-CoA) 3.23e-05 M
Mus musculus: palmitoyl-CoA hydrolase (EC 3.1.2.2), Acot3 (Q9QYR7). Source: Molecular cloning and characterization of two mouse peroxisome proliferator-activated receptor alpha (PPARalpha)-regulated peroxisomal acyl-CoA thioesterases (PMID 15007068).
  H2O + 4,8-Dimethylnonanoyl-CoA => 4,8-Dimethylnonanoate + Coenzyme A; tissue liver; recombinant; pH 7.4; Vmax 5.333e-06 mol s^-1 g^-1, concentration(4,8-Dimethylnonanoyl-CoA) 0 to 2.5e-05 M, Km(4,8-Dimethylnonanoyl-CoA) 1.69e-05 M